Na+ Channel Mutation That Causes Both Brugada and Long-QT Syndrome Phenotypes: A Simulation Study of Mechanism (CellML model, repository ModelEngineering/ExplorerSB)

Publication: PMID 11889015

This CellML model represents the Ina1795insD epicardial cell. For more details on the curation status of this model please see this separate notes document.
ABSTRACT: BACKGROUND: Complex physiological interactions determine the functional consequences of gene abnormalities and make mechanistic interpretation of phenotypes extremely difficult. A recent example is a single mutation in the C terminus of the cardiac Na(+) channel, 1795insD. The mutation causes two distinct clinical syndromes, long QT (LQT) and Brugada, leading to life-threatening cardiac arrhythmias. Coexistence of these syndromes is seemingly paradoxical; LQT is associated with enhanced Na(+) channel function, and Brugada with reduced function. METHODS AND RESULTS: Using a computational approach, we demonstrate that the 1795insD mutation exerts variable effects depending on the myocardial substrate. We develop Markov models of the wild-type and 1795insD cardiac Na(+) channels. By incorporating the models into a virtual transgenic cell, we elucidate the mechanism by which 1795insD differentially disrupts cellular electrical behavior in epicardial and midmyocardial cell types. We provide a cellular mechanistic basis for the ECG abnormalities observed in patients carrying the 1795insD gene mutation. CONCLUSIONS: We demonstrate that the 1795insD mutation can cause both LQT and Brugada syndromes through interaction with the heterogeneous myocardium in a rate-dependent manner. The results highlight the complexity and multiplicity of genotype-phenotype relationships, and the usefulness of computational approaches in establishing a mechanistic link between genetic defects and functional abnormalities.
The original paper reference is cited below:
Na+ Channel Mutation That Causes Both Brugada and Long-QT Syndrome Phenotypes: A Simulation Study of Mechanism, Colleen E. Clancy and Yoram Rudy, 2002, Circulation , 105, 1208-1213. PubMed ID: 11889015

Component membrane
  values: V = -88.78 millivolt, R = 8314 joule per kilomole kelvin, T = 310 kelvin, F = 96485 coulomb per mole, Cm = 0.001 microF, stim_start = 3 second, stim_end = 9 second, stim_period = 1, stim_duration = 0.002 second, stim_amplitude = -50 microA per microF
  I_st = {stim_amplitude if time >= stim_start and time <= stim_end and time - stim_start - floor((time - stim_start) / stim_period) * stim_period <= stim_duration; otherwise 0}
  d(V)/dtime = (-1) / Cm * (i_Na + i_Ca_L + i_Ca_T + i_Kr + i_Ks + i_K_Na + i_K_ATP + i_to + i_K1 + i_Kp + i_NaCa + i_p_Ca + i_Na_b + i_Ca_b + i_NaK + i_ns_Ca + I_st)
  dVdt = (-1) / Cm * (i_Na + i_Ca_L + i_Ca_T + i_Kr + i_Ks + i_K_Na + i_K_ATP + i_to + i_K1 + i_Kp + i_NaCa + i_p_Ca + i_Na_b + i_Ca_b + i_NaK + i_ns_Ca + I_st)
Component fast_sodium_current
  values: g_Na = 23.5 milliS per microF
  i_Na = g_Na * P_O_Na * (V - E_Na)
  E_Na = R * T / F * ln(Nao / Nai)
Component Na_channel_states
  values: P_LO = 4.68e-17, P_UO = 4.45e-13, P_LC1 = 5.91e-14, P_LC2 = 1.218e-11, P_LC3 = 9.447e-10, P_UIF = 2.412e-10, P_UC1 = 5.62e-10, P_UC2 = 1.16e-07, P_UC3 = 8.98e-06, P_UIC3 = 3.855e-06, P_UIC2 = 4.97e-08, P_UIM1 = 7.206e-11, P_UIM2 = 1.24e-12
  P_O_Na = P_LO + P_UO
  d(P_LC3)/dtime = (-(0.95 + alpha_11)) * P_LC3 + 0.0001 * P_UC3 + beta_11 * P_LC2
  d(P_LC2)/dtime = (-(beta_11 + 0.95 + alpha_12)) * P_LC2 + alpha_11 * P_LC3 + beta_12 * P_LC1 + 0.0001 * P_UC2
  d(P_LC1)/dtime = (-(beta_12 + alpha_13 + 0.95)) * P_LC1 + alpha_12 * P_LC2 + beta_13 * P_LO + 0.0001 * P_UC1
  d(P_LO)/dtime = (-(0.95 + beta_13)) * P_LO + 0.0001 * P_UO + alpha_13 * P_LC1
  d(P_UIF)/dtime = (-(beta_2 + alpha_3 + alpha_4 + beta_12)) * P_UIF + beta_3 * P_UC1 + beta_4 * P_UIM1 + alpha_2 * P_UO + alpha_12 * P_UIC2
  d(P_UIC3)/dtime = (-(alpha_3 + alpha_11)) * P_UIC3 + beta_3 * P_UC3 + beta_11 * P_UIC2
  d(P_UIC2)/dtime = (-(alpha_3 + alpha_12 + beta_11)) * P_UIC2 + beta_3 * P_UC2 + beta_12 * P_UIF + alpha_11 * P_UIC3
  d(P_UIM1)/dtime = (-(alpha_5 + beta_4)) * P_UIM1 + beta_5 * P_UIM2 + alpha_4 * P_UIF
  d(P_UIM2)/dtime = alpha_5 * P_UIM1 - beta_5 * P_UIM2
  d(P_UC3)/dtime = (-(beta_3 + alpha_11 + 0.0001)) * P_UC3 + alpha_3 * P_UIC3 + beta_11 * P_UC2 + 0.95 * P_LC3
  d(P_UC2)/dtime = (-(beta_11 + beta_3 + alpha_12 + 0.0001)) * P_UC2 + alpha_11 * P_UC3 + beta_12 * P_UC1 + alpha_3 * P_UIC2 + 0.95 * P_LC2
  d(P_UC1)/dtime = (-(beta_12 + alpha_13 + beta_3 + 0.0001)) * P_UC1 + alpha_12 * P_UC2 + beta_13 * P_UO + alpha_3 * P_UIF + 0.95 * P_LC1
  d(P_UO)/dtime = (-(alpha_2 + beta_13 + 0.0001)) * P_UO + beta_2 * P_UIF + alpha_13 * P_UC1 + 0.95 * P_LO
  alpha_11 = 3802 / (0.1027 * exp((-V) / 17) + 0.2 * exp((-V) / 150))
  alpha_12 = 3802 / (0.1027 * exp((-V) / 15) + 0.23 * exp((-V) / 150))
  alpha_13 = 3802 / (0.1027 * exp((-V) / 12) + 0.25 * exp((-V) / 150))
  beta_11 = 191.7 * exp((-V) / 20.3)
  beta_12 = 200 * exp((-(V - 5)) / 20.3)
  beta_13 = 220 * exp((-(V - 10)) / 20.3)
  alpha_2 = 9178 * exp(V / 29.68)
  beta_2 = alpha_13 * alpha_2 * alpha_3 / (beta_13 * beta_3)
  alpha_3 = 0.00037933 * exp((-V) / 7.7) / 2.5
  beta_3 = 8.4 + 0.02 * V
  alpha_4 = alpha_2 / 100
  beta_4 = alpha_3
  alpha_5 = alpha_2 / 35000
  beta_5 = alpha_3 / 20
Component L_type_Ca_channel
  values: gamma_Nai = 0.75, gamma_Nao = 0.75, gamma_Ki = 0.75, gamma_Ko = 0.75, P_Ca = 0.00054 cm per second, P_Na = 6.75e-07 cm per second, P_K = 1.93e-07 cm per second, gamma_Cai = 1, gamma_Cao = 0.341
  I_CaCa = P_Ca * 2^2 * V * F^2 / (R * T) * (gamma_Cai * Cai * exp(2 * V * F / (R * T)) - gamma_Cao * Cao) / (exp(2 * V * F / (R * T)) - 1)
  I_CaNa = P_Na * 1^2 * V * F^2 / (R * T) * (gamma_Nai * Nai * exp(1 * V * F / (R * T)) - gamma_Nao * Nao) / (exp(1 * V * F / (R * T)) - 1)
  I_CaK = P_K * 1^2 * V * F^2 / (R * T) * (gamma_Ki * Ki * exp(1 * V * F / (R * T)) - gamma_Ko * Ko) / (exp(1 * V * F / (R * T)) - 1)
  i_CaCa = d * f * f_Ca * I_CaCa
  i_CaNa = d * f * f_Ca * I_CaNa
  i_CaK = d * f * f_Ca * I_CaK
  i_Ca_L = i_CaCa + i_CaK + i_CaNa
Component L_type_Ca_channel_d_gate
  values: d = 3.289e-06
  E0_d = V + 10
  d_infinity = 1 / (1 + exp((-E0_d) / 6.24))
  tau_d = {0.001 / (0.035 * 6.24) if abs(E0_d) < 1e-05; otherwise 0.001 * d_infinity * (1 - exp((-E0_d) / 6.24)) / (0.035 * E0_d)}
  alpha_d = d_infinity / tau_d
  beta_d = (1 - d_infinity) / tau_d
  d(d)/dtime = alpha_d * (1 - d) - beta_d * d
Component L_type_Ca_channel_f_gate
  values: f = 0.99975
  f_infinity = 1 / (1 + exp((V + 32) / 8)) + 0.6 / (1 + exp((50 - V) / 20))
  tau_f = 0.001 / (0.0197 * exp(-(0.0337 * (V + 10))^2) + 0.02)
  alpha_f = f_infinity / tau_f
  beta_f = (1 - f_infinity) / tau_f
  d(f)/dtime = alpha_f * (1 - f) - beta_f * f
Component L_type_Ca_channel_f_Ca_gate
  values: Km_Ca = 0.0006 millimolar
  f_Ca = 1 / (1 + Cai / Km_Ca)
Component T_type_Ca_channel
  values: g_CaT = 0.05 milliS per microF
  i_Ca_T = g_CaT * b * b * g * (V - E_Ca)
Component T_type_Ca_channel_b_gate
  values: b = 0.000983
  b_inf = 1 / (1 + exp((-(V + 14)) / 10.8))
  tau_b = 0.0037 + 0.0061 / (1 + exp((V + 25) / 4.5))
  d(b)/dtime = (b_inf - b) / tau_b
Component T_type_Ca_channel_g_gate
  values: g = 0.9942
  g_inf = 1 / (1 + exp((V + 60) / 5.6))
  tau_g = {(-0.000875) * V + 0.012 if V <= 0; otherwise 0.012}
  d(g)/dtime = (g_inf - g) / tau_g
Component rapid_delayed_rectifier_potassium_current
  i_Kr = g_Kr * P_O * (V - E_Kr)
  g_Kr = 0.0135 * Ko^0.59
  E_Kr = R * T / F * ln(Ko / Ki)
Component Kr_channel_states
  values: P_O = 1.104e-10, P_C1 = 3.408e-08, P_C2 = 1.69e-08, P_C3 = 4.949e-06, P_I = 3.386e-11, alpha_in = 2172 per second, beta_in = 1077 per second
  d(P_C3)/dtime = beta * P_C2 - alpha * P_C3
  d(P_C2)/dtime = (-(beta + alpha_in)) * P_C2 + alpha * P_C3 + beta_in * P_C1
  d(P_C1)/dtime = (-(beta_in + alpha_alpha + alpha_alpha)) * P_C1 + alpha_in * P_C2 + beta_beta * P_O + mu * P_I
  d(P_O)/dtime = (-(beta_beta + beta_i)) * P_O + alpha_alpha * P_C1 + alpha_i * P_I
  d(P_I)/dtime = (-(mu + alpha_i)) * P_I + alpha_alpha * P_C1 + beta_i * P_O
  alpha = 55.5 * exp(0.0554715 * (V - 12))
  beta = 2.357 * exp((-0.036588) * V)
  alpha_alpha = 65.5 * exp(0.0554715 * (V - 36))
  beta_beta = 2.9357 * exp((-0.02158) * V)
  alpha_i = 439 * exp((-0.02352) * (V + 25)) * 4.5 / Ko
  beta_i = 656 * exp(0.000942 * V) * 4.5^0.3 / Ko^0.3
  mu = alpha_i * beta_beta * alpha_alpha / (alpha_alpha * beta_i)
Component slow_delayed_rectifier_potassium_current
  values: PNaK = 0.01833
  E_Ks = R * T / F * ln((Ko + PNaK * Nao) / (Ki + PNaK * Nai))
  g_Ks = 1.17 * 0.433 * (1 + 0.6 / (1 + (3.8e-05 / Cai)^1.4))
  i_Ks = g_Ks * xs1 * xs2 * (V - E_Ks)
Component slow_delayed_rectifier_potassium_current_xs1_gate
  values: xs1 = 0.00447
  xs1_infinity = 1 / (1 + exp((-(V - 1.5)) / 16.7))
  tau_xs1 = 0.001 / (7.19e-05 * (V + 30) / (1 - exp((-0.148) * (V + 30))) + 0.000131 * (V + 30) / (exp(0.0687 * (V + 30)) - 1))
  d(xs1)/dtime = (xs1_infinity - xs1) / tau_xs1
Component slow_delayed_rectifier_potassium_current_xs2_gate
  values: xs2 = 0.00447
  xs2_infinity = 1 / (1 + exp((-(V - 1.5)) / 16.7))
  tau_xs2 = 4 * 0.001 / (7.19e-05 * (V + 30) / (1 - exp((-0.148) * (V + 30))) + 0.000131 * (V + 30) / (exp(0.0687 * (V + 30)) - 1))
  d(xs2)/dtime = (xs2_infinity - xs2) / tau_xs2
Component time_independent_potassium_current
  g_K1 = 0.75 * sqrt(Ko / 5.4)
  E_K = R * T / F * ln(Ko / Ki)
  i_K1 = g_K1 * K1_infinity * (V - E_K)
Component time_independent_potassium_current_K1_gate
  alpha_K1 = 1020 / (1 + exp(0.2385 * (V - E_K - 59.215)))
  beta_K1 = 1000 * (0.49124 * exp(0.08032 * (V - E_K + 5.476)) + exp(0.06175 * (V - E_K - 594.31))) / (1 + exp((-0.5143) * (V - E_K + 4.753)))
  K1_infinity = alpha_K1 / (alpha_K1 + beta_K1)
Component plateau_potassium_current
  values: g_Kp = 0.00552 milliS per microF
  Kp = 1 / (1 + exp((7.488 - V) / 5.98))
  i_Kp = g_Kp * Kp * (V - E_K)
Component sodium_activated_potassium_current
  values: nKNa = 2.8, kdKNa = 66 millimolar
  g_K_Na = 0 * 0.12848
  pona = 0.85 / (1 + (kdKNa / Nai)^nKNa)
  pov = 0.8 - 0.65 / (1 + exp((V + 125) / 15))
  i_K_Na = g_K_Na * pona * pov * (V - E_K)
Component ATP_sensitive_potassium_current
  values: i_K_ATP_on = 1, nATP = 0.24, nicholsarea = 5e-05, ATPi = 3 millimolar, hATP = 2, kATP = 0.00025 millimolar
  g_K_ATP = i_K_ATP_on * 0.000193 / nicholsarea
  pATP = 1 / (1 + (ATPi / kATP)^hATP)
  GKbaraATP = g_K_ATP * pATP * (Ko / 4)^nATP
  i_K_ATP = GKbaraATP * (V - E_K)
Component transient_outward_current
  g_to = 1.1
  rvdv = exp(V / 100)
  i_to = g_to * zdv^3 * ydv * rvdv * (V - E_K)
Component transient_outward_current_zdv_gate
  values: zdv = 0.01167
  alpha_zdv = 10000 * exp((V - 40) / 25) / (1 + exp((V - 40) / 25))
  beta_zdv = 10000 * exp((-(V + 90)) / 25) / (1 + exp((-(V + 90)) / 25))
  tau_zdv = 1 / (alpha_zdv + beta_zdv)
  zdv_ss = alpha_zdv / (alpha_zdv + beta_zdv)
  d(zdv)/dtime = (zdv_ss - zdv) / tau_zdv
Component transient_outward_current_ydv_gate
  values: ydv = 0.99998
  alpha_ydv = 15 / (1 + exp((V + 60) / 5))
  beta_ydv = 100 * exp((V + 25) / 5) / (1 + exp((V + 25) / 5))
  tau_ydv = 1 / (alpha_ydv + beta_ydv)
  ydv_ss = alpha_ydv / (alpha_ydv + beta_ydv)
  d(ydv)/dtime = (ydv_ss - ydv) / tau_ydv
Component sarcolemmal_calcium_pump
  values: K_mpCa = 0.0005 millimolar, I_pCa = 1.15 microA per microF
  i_p_Ca = I_pCa * Cai / (K_mpCa + Cai)
Component sodium_background_current
  values: g_Nab = 0.004 milliS per microF
  i_Na_b = g_Nab * (V - E_Na)
Component calcium_background_current
  values: g_Cab = 0.003016 milliS per microF
  E_Ca = R * T / (2 * F) * ln(Cao / Cai)
  i_Ca_b = g_Cab * (V - E_Ca)
Component sodium_potassium_pump
  values: I_NaK = 2.25 microA per microF, K_mNai = 10 millimolar, K_mKo = 1.5 millimolar
  sigma = 1 / 7 * (exp(Nao / 67.3) - 1)
  f_NaK = 1 / (1 + 0.1245 * exp((-0.1) * V * F / (R * T)) + 0.0365 * sigma * exp((-V) * F / (R * T)))
  i_NaK = I_NaK * f_NaK * 1 / (1 + (K_mNai / Nai)^2) * Ko / (Ko + K_mKo)
Component non_specific_calcium_activated_current
  values: K_m_ns_Ca = 0.0012 millimolar
  P_ns_Ca = 0 * 1.75e-07
  I_ns_Na = P_ns_Ca * 1^2 * V * F^2 / (R * T) * (gamma_Nai * Nai * exp(1 * V * F / (R * T)) - gamma_Nao * Nao) / (exp(1 * V * F / (R * T)) - 1)
  I_ns_K = P_ns_Ca * 1^2 * V * F^2 / (R * T) * (gamma_Ki * Ki * exp(1 * V * F / (R * T)) - gamma_Ko * Ko) / (exp(1 * V * F / (R * T)) - 1)
  i_ns_Na = I_ns_Na * 1 / (1 + (K_m_ns_Ca / Cai)^3)
  i_ns_K = I_ns_K * 1 / (1 + (K_m_ns_Ca / Cai)^3)
  i_ns_Ca = i_ns_Na + i_ns_K
Component Na_Ca_exchanger
  values: c1 = 0.00025 microA per microF, c2 = 0.0001 millimolar, gamma = 0.15
  i_NaCa = c1 * exp((gamma - 1) * V * F / (R * T)) * (exp(V * F / (R * T)) * Nai^3 * Cao - Nao^3 * Cai) / (1 + c2 * exp((gamma - 1) * V * F / (R * T)) * (exp(V * F / (R * T)) * Nai^3 * Cao + Nao^3 * Cai))
Component calcium_dynamics
  values: G_rel_max = 60000 per second, G_rel_overload = 4000 per second, tau_tr = 0.18 second, K_mrel = 0.0008 millimolar, delta_Ca_ith = 0.00018 millimolar, CSQN_max = 10 millimolar, K_mCSQN = 0.8 millimolar, K_mup = 0.00092 millimolar, I_up = 8.75 millimolar per second, Ca_NSR_max = 15 millimolar, Cai = 0.000104 millimolar, Cao = 1.8 millimolar, Ca_JSR = 1.516 millimolar, Ca_NSR = 1.518 millimolar, K_mTn = 0.0005 millimolar, K_mCMDN = 0.00238 millimolar, Tn_max = 0.07 millimolar, CMDN_max = 0.05 millimolar, APtrack = 0, APtrack2 = 0, APtrack3 = 0, Cainfluxtrack = 0, OVRLDtrack = 0, OVRLDtrack2 = 0, OVRLDtrack3 = 0, CSQNthresh = 0.7 millimolar, Logicthresh = 0.98
  V_JSR = 0.0048 / 0.68 * V_myo
  V_NSR = 0.0552 / 0.68 * V_myo
  d(APtrack)/dtime = {100000 * (1 - APtrack) - 500 * APtrack if dVdt > 150000; otherwise (-500) * APtrack}
  d(APtrack2)/dtime = {100000 * (1 - APtrack2) - 500 * APtrack2 if APtrack < 0.2 and APtrack > 0.18; otherwise (-500) * APtrack2}
  d(APtrack3)/dtime = {100000 * (1 - APtrack3) - 500 * APtrack3 if APtrack < 0.2 and APtrack > 0.18; otherwise (-10) * APtrack3}
  d(Cainfluxtrack)/dtime = {(-A_cap) * (i_CaCa + i_Ca_T - i_NaCa + i_p_Ca + i_Ca_b) / (2 * V_myo * F) if APtrack > 0.2; 0 if APtrack2 > 0.01 and APtrack <= 0.2; otherwise (-500) * Cainfluxtrack}
  d(OVRLDtrack)/dtime = {50000 * (1 - OVRLDtrack) if 1 / (1 + K_mCSQN / Ca_NSR) > CSQNthresh and OVRLDtrack3 < 0.37 and APtrack3 < 0.37; otherwise (-500) * OVRLDtrack}
  d(OVRLDtrack2)/dtime = {50000 * (1 - OVRLDtrack2) if OVRLDtrack > Logicthresh and OVRLDtrack2 < Logicthresh; otherwise (-500) * OVRLDtrack2}
  d(OVRLDtrack3)/dtime = {50000 * (1 - OVRLDtrack3) if OVRLDtrack > Logicthresh and OVRLDtrack3 < Logicthresh; otherwise (-10) * OVRLDtrack3}
  G_rel = {G_rel_max * (Cainfluxtrack - delta_Ca_ith) / (K_mrel + Cainfluxtrack - delta_Ca_ith) * (1 - APtrack2) * APtrack2 if Cainfluxtrack > delta_Ca_ith; G_rel_overload * (1 - OVRLDtrack2) * OVRLDtrack2 if Cainfluxtrack <= delta_Ca_ith and OVRLDtrack2 > 0; otherwise 0}
  i_rel = G_rel * (Ca_JSR - Cai)
  i_up = I_up * Cai / (Cai + K_mup)
  K_leak = I_up / Ca_NSR_max
  i_leak = K_leak * Ca_NSR
  i_tr = (Ca_NSR - Ca_JSR) / tau_tr
  d(Ca_JSR)/dtime = 1 / (1 + CSQN_max * K_mCSQN / (K_mCSQN + Ca_JSR)^2) * (i_tr - i_rel)
  d(Ca_NSR)/dtime = (-i_tr) * V_JSR / V_NSR - i_leak + i_up
  d(Cai)/dtime = 1 / (1 + CMDN_max * K_mCMDN / (K_mCMDN + Cai)^2 + Tn_max * K_mTn / (K_mTn + Cai)^2) * ((-A_cap) * (i_CaCa + i_Ca_T - 2 * i_NaCa + i_p_Ca + i_Ca_b) / (2 * V_myo * F) + i_rel * V_JSR / V_myo + (i_leak - i_up) * V_NSR / V_myo)
Component ionic_concentrations
  values: Nai = 10.53 millimolar, Nao = 132 millimolar, Ki = 140.56 millimolar, Ko = 4.5 millimolar, A_cap = 1.434e-07 mm2, preplength = 0.001 mm, radius = 0.00011 mm
  volume = pi * preplength * radius^2
  V_myo = 0.68 * volume
  d(Nai)/dtime = (-(i_Na + i_CaNa + i_Na_b + i_ns_Na + i_NaCa * 3 + i_NaK * 3)) * A_cap / (V_myo * F)
  d(Ki)/dtime = (-(i_CaK + i_Kr + i_Ks + i_K1 + i_Kp + i_K_Na + i_K_ATP + i_to + i_ns_K + (-i_NaK) * 2)) * A_cap / (V_myo * F)